GMP biosynthesis in Thermotoga petrophila (strain ATCC BAA-488 / DSM 13995 / JCM 10881 / RKU-1)

Class: Purine metabolism

Sub-pathway: GMP from XMP (L-Gln route)
Step 1 of 1: GMP synthase [glutamine-hydrolyzing], gene guaA (Tpet_1105), UniProt A5ILP6, EC 6.3.5.2
  XMP + L-glutamine + ATP + H2O = GMP + L-glutamate + AMP + diphosphate + 2 H(+) [RHEA:11680]
  Evidence for the pathway: by sequence model
